1,2,3-propanetriol 1,3-dinitrate (cpd24341) in ModelSEED biochemistry

formula C3H6N2O7, charge 0, mass 182.0; SMILES O=[N+]([O-])OCC(O)CO[N+](=O)[O-]; InChIKey ASIGVDLTBLZXNC-UHFFFAOYSA-N

Synonyms: 1,3-dinitroglycerol; glycerol-1,3-dinitrate

MetaCyc CPD-145

Formed in:
- NADPH + H+ + Nitroglycerin => NADP + Nitrite + 1,2,3-propanetriol 1,3-dinitrate (rxn20678, EC 1.7.3.-)
- H+ + Nitroglycerin + NADH-P-OR-NOP <=> Nitrite + 1,2,3-propanetriol 1,3-dinitrate + NAD-P-OR-NOP (rxn45226)
Consumed in:
- NADPH + H+ + 1,2,3-propanetriol 1,3-dinitrate => NADP + Nitrite + 1-mononitroglycerin (rxn20679, EC 1.7.3.-)
- H+ + 1,2,3-propanetriol 1,3-dinitrate + NADH-P-OR-NOP <=> Nitrite + 1-mononitroglycerin + NAD-P-OR-NOP (rxn41527, EC 4.99.1.-)